Glycolysis in Mycobacteroides abscessus (strain ATCC 19977 / DSM 44196 / CCUG 20993 / CIP 104536 / JCM 13569 / NCTC 13031 / TMC 1543 / L948) (Mycobacterium abscessus)

Class: Carbohydrate degradation

Sub-pathway: D-glyceraldehyde 3-phosphate from glycerone phosphate
Step 1 of 1: Triosephosphate isomerase, gene tpiA (MAB_2777c), UniProt B1MC85, EC 5.3.1.1
  D-glyceraldehyde 3-phosphate = dihydroxyacetone phosphate [RHEA:18585]
  Location: Cytoplasm
  Function: Involved in the gluconeogenesis. Catalyzes stereospecifically the conversion of dihydroxyacetone phosphate (DHAP) to D-glyceraldehyde-3-phosphate (G3P).
  Evidence for the pathway: by sequence model

Sub-pathway: pyruvate from D-glyceraldehyde 3-phosphate
Step 2 of 5: Phosphoglycerate kinase, gene pgk (MAB_2778c), UniProt B1MC86, EC 2.7.2.3
  (2R)-3-phosphoglycerate + ATP = (2R)-3-phospho-glyceroyl phosphate + ADP [RHEA:14801]
  Location: Cytoplasm
  Evidence for the pathway: by sequence model
Step 4 of 5: Enolase, gene eno (MAB_1165), UniProt B1MKG1, EC 4.2.1.11
  (2R)-2-phosphoglycerate = phosphoenolpyruvate + H2O [RHEA:10164]
  Cofactors: Mg(2+)
  Location: Cytoplasm. Secreted. Cell surface
  Evidence for the pathway: by sequence model
